Organism: Escherichia coli K-12 MG1655
Source: RegulonDB 14.5
Location: 361249-366305, reverse strand
Promoter sequences: the transcription start is the capital letter

Genes in order:
1. lacZ (b0344): β-galactosidase
2. lacY (b0343): lactose permease
3. lacA (b0342): galactoside O-acetyltransferase

Transcription units:
- lacY, lacA, from promoter lacYp; ends at a mapped terminator. Weak evidence, PMID 16862137.
- lacZ, lacY, lacA, from promoter lacZp3, start -53 from lacZ, sequence aattaatgtgagttagctcactcattaggcaccccaggctttacactttatgcttccggcTcgtatgttgtgtggaattgt; repressed by CRP-cyclic-AMP; ends at a mapped terminator. Strong evidence, PMID 1702782, 1710346, 1649816, 1650341, 8735277, 15950160, 2166165, 15385551, 31719176, 14725772, 3315229, 6259624, 12881519, 9737918, 8984648.
- lacZ, lacY, lacA, from promoter lacZp2, start -60 from lacZ, sequence gcaacgcaattaatgtgagttagctcactcattaggcaccccaggctttacactttatgcTtccggctcgtatgttgtgtg; repressed by CRP-cyclic-AMP; ends at a mapped terminator. Strong evidence, PMID 1702782, 1710346, 1649816, 1650341, 8735277, 15950160, 2166165, 15385551, 31719176, 14725772, 3315229, 6259624, 12881519, 9737918, 8984648.
- lacZ, lacY, lacA, from promoter lacZp4, start -72 from lacZ, sequence cgggcagtgagcgcaacgcaattaatgtgagttagctcactcattaggcaccccaggcttTacactttatgcttccggctc; ends at a mapped terminator. Strong evidence, PMID 1702782, 1710346, 1649816, 1650341, 8735277, 15950160, 2166165, 15385551, 31719176, 14725772, 3315229, 6259624, 12881519, 9737918, 8984648.
- lacZ, lacY, lacA, from promoter lacZp1 (sigma70), start -38 from lacZ, sequence gctcactcattaggcaccccaggctttacactttatgcttccggctcgtatgttgtgtggAattgtgagcggataacaatt; activated by CRP-cyclic-AMP; repressed by MarA, H-NS, LacI; ends at a mapped terminator. Strong evidence, PMID 1702782, 1710346, 1649816, 1650341, 8735277, 15950160, 2166165, 15385551, 25626902, 31189732, 21896677, 31719176, 14725772, 3315229, 6259624, 12881519, 9737918, 8984648.

Operon: lacZYA
